A KEGG ortholog group

The ortholog described above: bromo adjacent homology domain-containing 1 protein
KEGG ortholog K28784
Symbol: BAHD1

## Genes in model organisms
- Homo sapiens (human): BAHD1
- Drosophila melanogaster (fruit fly): Hers
